3-deoxy-D-manno-octulosonate biosynthesis in Cupriavidus pinatubonensis (strain JMP 134 / LMG 1197) (Cupriavidus necator (strain JMP 134))

Class: Carbohydrate biosynthesis

Sub-pathway: 3-deoxy-D-manno-octulosonate from D-ribulose 5-phosphate
Step 2 of 3: 2-dehydro-3-deoxyphosphooctonate aldolase, gene kdsA (Reut_A1089), UniProt Q473G6, EC 2.5.1.55
  D-arabinose 5-phosphate + phosphoenolpyruvate + H2O = 3-deoxy-alpha-D-manno-2-octulosonate-8-phosphate + phosphate [RHEA:14053]
  Location: Cytoplasm
  Evidence for the pathway: by sequence model
